Organism: Mus musculus

Receptors in cell-cell communication lists:
E9Q604: listed by OmniPath ligrecextra; PMID 9558116
Q3U1U4: listed by OmniPath ligrecextra; PMID 9558116
Sell (L-selectin): listed by OmniPath ligrecextra; stimulation; PMID 10377245

Ligand: E9Q8I0